Pathway: S-adenosyl-L-methionine biosynthesis
Organism: Salmonella paratyphi A (strain ATCC 9150 / SARB42)

Class: Amino-acid biosynthesis

Sub-pathway: S-adenosyl-L-methionine from L-methionine
Step 1 of 1: S-adenosylmethionine synthase, gene metK (SPA2953), UniProt Q5PJJ2, EC 2.5.1.6
  L-methionine + ATP + H2O = S-adenosyl-L-methionine + phosphate + diphosphate [RHEA:21080]
  Cofactors: Mg(2+), K(+)
  Location: Cytoplasm
  Evidence for the pathway: by sequence model
